CILK1: pathway-derived functional interactions
Reactome functional interaction network. Organism: Homo sapiens.

- CILK1 is acted on by [expression control] STAT3.